Retrograde signaling in response to Mitochondrial ROS
Mitochondria-targeted paraquat and metformin mediate ROS production to induce multiple pathways of retrograde signaling: A dose-dependent phenomenon. Anindya Roy Chowdhury, et al. Redox Biol. 2020 Sep;36:101606. PMC7327929, F7

Schematic diagram of retrograde signaling in response to Mitochondrial ROS. A schematic presentation of mitochondrial ROS induced retrograde signaling which affects multiple cellular process. The relative levels of mitochondrial ROS needed for the activation of each pathway is only relative and arbitrary units.
